Complex: High-throughput cluster 201
Organism: Saccharomyces cerevisiae S288C
Source: YHTP2008, clusters from affinity purification and mass spectrometry

Subunits:
BUG1
FMP38
GRH1